Organism: Yersinia enterocolitica serotype O:8 / biotype 1B (strain NCTC 13174 / 8081)

Sub-pathway: S-adenosyl-L-methionine from L-methionine
Step 1 of 1: S-adenosylmethionine synthase, gene metK (YE3421), UniProt A1JPS4, EC 2.5.1.6
  L-methionine + ATP + H2O = S-adenosyl-L-methionine + phosphate + diphosphate [RHEA:21080]
  Cofactors: Mg(2+), K(+)
  Location: Cytoplasm
  Function: Catalyzes the formation of S-adenosylmethionine (AdoMet) from methionine and ATP. The overall synthetic reaction is composed of two sequential steps, AdoMet formation and the subsequent tripolyphosphate hydrolysis which occurs prior to release of AdoMet from the enzyme.
  Evidence for the pathway: by sequence model

Pathway: S-adenosyl-L-methionine biosynthesis (amino-acid biosynthesis) in Yersinia enterocolitica serotype O:8 / biotype 1B (strain NCTC 13174 / 8081).
